Automatic matches of the figure's words to Homo sapiens gene names (unchecked): MTOR, PC, FAS

Caption: Upon entering cells of various types, numerous glucose-derived metabolites are sensed by a variety of cellular sensors, including glycogen synthase, ChREBP, AMPK, SIRT1–PGC-1α, carnitine palmitoyl transferase 1 (CPT1), and KATP channels. Via its diverse metabolites and their sensors, glucose entering the cell changes gene transcription, modulates signal transduction networks, and alters substrate flux through anabolic and catabolic pathways. ACC, acetyl-CoA carboxylase; FA, fatty acid; F6P, fructose-6-phosphate; GLUT, facilitative glucose transporter; GP, glycogen phosphorylase; G6P, glucose-6-phosphate; GS, glycogen synthase; HK/GK, hexokinase/glucokinase; mTOR, mammalian target of rapamycin; OXA, oxaloacetate; PC, pyruvate carboxylase; PDH, pyruvate dehydrogenase; PPP, pentose phosphate pathway.
Paper: Glucose transport and sensing in the maintenance of glucose homeostasis and metabolic harmony. Mark A. Herman, et al. J Clin Invest. 2006 Jul 3;116(7):1767-1775. PMC1483149, Figure 1
Pathway figure: Glucose transport and sensing in the maintenance of glucose homeostasis and metabolic harmony
